Organism: Pseudomonas putida (strain ATCC 47054 / DSM 6125 / CFBP 8728 / NCIMB 11950 / KT2440)

Sub-pathway: NH(3) and pyruvate from D-alanine
Step 1 of 1: D-amino acid dehydrogenase 2, gene dadA2 (PP_5270), UniProt Q88CB1, EC 1.4.99.-
  a D-alpha-amino acid + A + H2O = a 2-oxocarboxylate + AH2 + NH4(+) [RHEA:18125]
  Cofactors: FAD

Pathway: D-alanine degradation (amino-acid degradation) in Pseudomonas putida (strain ATCC 47054 / DSM 6125 / CFBP 8728 / NCIMB 11950 / KT2440).
